Automatic matches of the figure's words to Homo sapiens gene names (unchecked): PDK1, INS, ROCK1, ROCK2, EGF

Caption: Inositol mechanisms of action in cancer cells. Inositols (INS), including InsP6 and myo-Ins, modulate a number of different critical pathways. Available data suggest that the inhibition of the phosphorylation-based (P) activation of key molecular targets represents a basic mechanism through which inositol interferes with specific biological functions, eventually ending up in delaying cell replication and in fostering apoptosis or phenotypic differentiation. (A) Inositols inhibit pRB phosphorylation, thus fostering the pRB/E2F complexes formation and blocking further progression along the cell cycle. (B) Phosphatidylinositol-4,5-bisphosphonate (PIP2) is metabolized to diacylglycerol (DAG) and Ins-trisphosphate (IP3) by phospholipase-C (PLC). Moreover, PI3K catalyzes the synthesis of PIP3 from PIP2. PIP3 is required for enabling the activation of ERK and Akt pathways. Indeed, by reducing both PI3K levels and its activity, inositols counteract the activation of the PKC/RAS/ERK pathway. Upstream of that pathway, inositols disrupt the ligand interaction between FGF and its receptor (FGF-r) by interfering with syndecan (Synd) activity as well as with the EGF-transduction processes involving IGF-II receptor and AP-1 complexes. Downstream of PI3K inhibition, Akt activation through selective phosphorylation promoted by PDK and mTORC2 is severely impaired upon inositol addition. Downregulation of both Akt and ERK leads consequently to NF-kB inhibition and reduced expression of inflammatory markers, like COX-2 and PGE2. Inositol-induced downregulation of presenilin-1 (PS1), when associated with inhibition of the PI3K/Akt pathway, counteracts the epithelial-mesenchymal transition (EMT), thus reducing Wnt-activation, β-catenin (β-cat) translocation, Notch-1, N-cadherin (N-cad), and SNAI1 release. Inositols interfere also directly with different cytoskeleton components by upregulating Focal Adhesion Kinase (FAK) and E-cadherin (Ec) and decreasing Fascin (F) and Cofilin, two main components of the pseudopodia. Reduced formation of membrane ruffling and pseudopodia, as well as inhibited release of metalloproteinases (MMPs), severely impairs both motility and invasiveness of cancer cells. This effect is reinforced by the inositol-induced inhibition on ROCK1/2 release, as well as by the decreased levels of phosphorylated Myosin Light Chain (MLC). Overall, these effects enable inositols to remodel F-actin (A) assembly and thus to reshape the cytoskeleton architecture. Blue arrow indicates promoting effect; red line with bar indicates inhibitory effect.
Paper: Broad Spectrum Anticancer Activity of Myo-Inositol and Inositol Hexakisphosphate. Mariano Bizzarri, et al. Int J Endocrinol. 2016;2016:5616807. PMC5067332, Figure 1
Pathway figure: Inositol mechanisms of action in cancer cells
